Ankrah2021 - Genome scale metabolic model of Drosophila gut microbe Acetobacter tropicalis (BioModels MODEL2002040004): Tyrosine metabolism
Organism: Acetobacter tropicalis
9 reactions and 10 genes.

1. 3,4-Dihydroxyphenylethyleneglycol NAD+ oxidoreductase, EC 1.1.1.1
   3,4-Dihydroxyphenylethyleneglycol + Nicotinamide adenine dinucleotide <=> 3,4-Dihydroxymandelaldehyde + H+ + Nicotinamide adenine dinucleotide - reduced  (cytoplasm)
   Genes: AtDm6_0021 or AtDm6_0318 or AtDm6_1541 or AtDm6_1153

2. 3HOXPACMOF, EC 1.14.14.9
   3-Hydroxyphenylacetate + Nicotinamide adenine dinucleotide - reduced + O2 => 3,4-Dihydroxyphenylacetate + H2O + Nicotinamide adenine dinucleotide  (cytoplasm)
   Genes: AtDm6_1927

3. 4 hydroxyphenylacetate 3 monooxygenase FADH2, EC 1.14.14.9
   4-Hydroxyphenylacetate + Nicotinamide adenine dinucleotide - reduced + O2 => 3,4-Dihydroxyphenylacetate + H2O + Nicotinamide adenine dinucleotide  (cytoplasm)
   Genes: AtDm6_1927

4. 4HPPD, EC 1.13.11.27
   3-(4-Hydroxyphenyl)pyruvate + O2 => CO2 + Homogentisate  (cytoplasm)
   Genes: AtDm6_2510

5. 4 carboxy 2 hydroxymuconate 6 semialdehyde dehydrogenase, EC 1.2.1.60
   5-Carboxymethyl-2-hydroxymuconate semialdehyde + H2O + Nicotinamide adenine dinucleotide => 5-Carboxymethyl-2-hydroxymuconate + 2 H+ + Nicotinamide adenine dinucleotide - reduced  (cytoplasm)
   Genes: AtDm6_1922

6. 5 carboxymethyl 2 hydroxymuconate delta isomerase, EC 5.3.3.10
   5-Carboxymethyl-2-hydroxymuconate => 5-Carboxy-2-oxohept-3-enedioate  (cytoplasm)
   Genes: AtDm6_1923

7. 5 carboxy 2 oxohept 3 enedioate decarboxylation, EC 5.3.3.-, 4.1.1.68
   5-Carboxy-2-oxohept-3-enedioate + H+ => 2-Hydroxyhepta-2,4-dienedioate + CO2  (cytoplasm)
   Genes: AtDm6_1919

8. 2-hydroxyhepta-2,4-diene-1,7-dioate isomerase, EC 5.3.3.-, 4.1.1.68
   2-Hydroxyhepta-2,4-dienedioate => 2-Oxohept-3-ene-1,7-dioate  (cytoplasm)
   Genes: AtDm6_1919

9. 2-oxo-hept-3-ene-1,7-dioate hydratase, EC 4.2.1.-
   2-Oxohept-3-ene-1,7-dioate + H2O => 2,4-Dihydroxyhept-2-enedioate  (cytoplasm)
   Genes: AtDm6_1918

Genes: AtDm6_0021, AtDm6_0318, AtDm6_1541, AtDm6_1153, AtDm6_1927, AtDm6_2510, AtDm6_1922, AtDm6_1923, AtDm6_1919, AtDm6_1918